Mfsd14a (MGI:MGI:1201609)
Organism: Mus musculus
Type: Gene Ontology causal activity model

Annotated activities:
- Slc72a1 acts causally upstream of or within spermatid development [mutant phenotype: PMID 27107036]
- Slc72a1 acts causally upstream of or within acrosome assembly [mutant phenotype: PMID 27107036]
- Slc72a1 acts causally upstream of or within spermatogenesis [mutant phenotype: PMID 27107036]
- Slc72a1 acts causally upstream of or within spermatid nucleus differentiation [mutant phenotype: PMID 27107036]
- Slc72a1 acts causally upstream of or within sperm mitochondrion organization [mutant phenotype: PMID 27107036]